Regulator: BMAL1 (basic helix-loop-helix ARNT like 1)
Species: Homo sapiens
Database: CollecTRI2
Regulator class: DNA-binding transcription factor
Content: signed links from curated resources and from text mining of abstracts (ExTRI2); counts in brackets are statements of an increase or a decrease

Activated targets (202):
- NR0B2: ExTRI2, NTNU Curated (4 up, 0 down); PMID 17204240, 27721414
- MYC: ExTRI2 (4 up, 1 down); PMID 26850841, 22693436, 19861541, 36806631, 37183795, 25175925
- ABCB1: ExTRI2 (2 up, 0 down); PMID 31472126
- NAMPT: ExTRI2, GEREDB (3 up, 0 down); PMID 19286518, 35179955, 29193800, 26051626, 28370493, 23750248, 23598442
- P4HA1: ExTRI2; PMID 37029304
- RUNX2: ExTRI2 (3 up, 1 down); PMID 23372705, 32016461, 27506892, 31107137, 36975874
- ATP1B1: ExTRI2; PMID 30012868
- FSHB (follicle stimulating hormone subunit beta): ExTRI2; PMID 23736292
- IGFBP2: ExTRI2; PMID 21153209
- PDK1: ExTRI2; PMID 31836786
- HNF4A: ExTRI2; PMID 31633069, 34732735
- BMP7: ExTRI2; PMID 25588874
- APOA2 (apolipoprotein A2): ExTRI2 (2 up, 0 down); PMID 34416563
- KCNJ10: ExTRI2; PMID 31042800, 28460049
- SOD2: ExTRI2; PMID 37750480
- NFATC2: ExTRI2; PMID 26657859
- PRDX3: ExTRI2; PMID 23547261
- NPY: ExTRI2 (4 up, 0 down); PMID 32114021, 6552841, 30500912
- GCLM: ExTRI2; PMID 23547261
- ID1: ExTRI2; PMID 27506892
- KLF10: ExTRI2; PMID 20385766
- VEGFA: ExTRI2, NTNU Curated (12 up, 0 down); PMID 23324349, 27049729, 34815366, 31300350, 33554778, 31107137, 27773696, 34447794 and 1 more
- WEE1: ExTRI2 (6 up, 2 down); PMID 20576619, 23892568, 36595671, 31506042, 32552242, 22510946, 37183795, 18057329 and 3 more
- IL1B: ExTRI2 (4 up, 2 down); PMID 30127006, 34858390, 34124933, 34324866
- LEF1: ExTRI2; PMID 35183881
- CES1: ExTRI2 (7 up, 0 down); PMID 33791812
- CRTC2: ExTRI2; PMID 30018180
- GDF7: ExTRI2; PMID 26811051
- ACE2: ExTRI2 (2 up, 0 down); PMID 34545347, 33758862
- FGF21: ExTRI2 (2 up, 0 down); PMID 30991048, 37951850
- GCG: ExTRI2 (6 up, 0 down); PMID 31918914, 34520858
- PER2: ExTRI2, TRRUST, SIGNOR, GEREDB, DoRothEA_A (39 up, 1 down); PMID 22750052, 17660446, 20576619, 34011974, 24051492, 33598947, 15712105, 23596172 and 38 more
- NOS3 (nitric oxide synthase 3): ExTRI2; PMID 27923220
- IL6: ExTRI2 (6 up, 2 down); PMID 27726182, 36505412, 32595600, 38043198
- PRG4: ExTRI2; PMID 34638972
- CHI3L1: ExTRI2; PMID 33328329
- RYR1: ExTRI2; PMID 19439589
- EFNA3: ExTRI2; PMID 37551686
- NR1D2: ExTRI2, DoRothEA_A (3 up, 1 down); PMID 31800167, 28765524, 37148656, 26742719
- DMD: ExTRI2 (2 up, 0 down); PMID 35876434
- ATL1: ExTRI2 (2 up, 0 down); PMID 35598770
- ALPP: ExTRI2 (2 up, 0 down); PMID 32016461, 32554484
- PER1: ExTRI2, TRRUST, SIGNOR, GEREDB, NTNU Curated, DoRothEA_A (15 up, 4 down); PMID 17994337, 22750052, 17660446, 21479263, 10848603, 20106950, 12544823, 12916720 and 7 more
- TCF7: ExTRI2; PMID 35183881
- SLC5A1: ExTRI2 (2 up, 0 down); PMID 35904419
- EGLN3: ExTRI2; PMID 27773696
- BNIP3: ExTRI2; PMID 32277346
- AGRP: ExTRI2 (2 up, 0 down); PMID 6552841, 32114021, 30500912
- DUSP1: ExTRI2; PMID 17440214
- PAX7: ExTRI2; PMID 25218946
- NFATC1: ExTRI2; PMID 24389417, 26841172
- ADCY1: ExTRI2; PMID 24048828
- NR4A1 (nuclear receptor subfamily 4 group A member 1): ExTRI2; PMID 33598947
- SLC5A6 (solute carrier family 5 member 6): ExTRI2; PMID 27084392
- APOC3 (apolipoprotein C3): ExTRI2 (2 up, 0 down); PMID 34416563
- KISS1: ExTRI2; PMID 30906911
- MTA1: ExTRI2; PMID 24089055
- NFE2L2: ExTRI2 (8 up, 1 down); PMID 23547261, 37343012, 33488799, 32115146, 35922862, 35236106, 30127006, 26332977 and 4 more
- ANGPTL2: ExTRI2; PMID 23469106
- CSPG4: ExTRI2 (2 up, 0 down); PMID 36123116
- LDHA: ExTRI2 (2 up, 1 down); PMID 27773696, 34124933, 33114015
- AGT: ExTRI2 (2 up, 0 down); PMID 29371216
- PRL: ExTRI2 (4 up, 0 down); PMID 31410205, 31244920, 15774559, 20215567
- KCNH2: ExTRI2; PMID 25701773
- APOA1 (apolipoprotein A1): ExTRI2 (2 up, 0 down); PMID 34416563
- DBP: ExTRI2, NTNU Curated, DoRothEA_A (15 up, 0 down); PMID 10848603, 31244920, 33598947, 26564180, 20551177, 16474407, 23596172, 18342625 and 11 more
- PROK2: ExTRI2; PMID 17259180
- SLC16A3: ExTRI2; PMID 27773696
- AQP3: ExTRI2; PMID 31382467
- IHH: ExTRI2, NTNU Curated (2 up, 0 down); PMID 22936800, 31747713
- RHOA: ExTRI2; PMID 30287810
- DAB2IP: ExTRI2; PMID 29163762
- SLC6A4: ExTRI2; PMID 22572884
- GHRL: ExTRI2 (2 up, 0 down); PMID 34107165, 26576661, 32045364
- BHLHE41: GEREDB; PMID 15147242, 16685415, 16267380
- TP53: ExTRI2, GEREDB (6 up, 4 down); PMID 20576619, 26683776, 34542664, 35903031, 36803515, 32388500, 30480104, 32554484 and 1 more
- ANGPT2: ExTRI2; PMID 34815366
- CYP19A1: ExTRI2 (4 up, 0 down); PMID 23596172, 31683864, 35728080, 28708501
- SESN2: ExTRI2; PMID 23547261
- GUCY1A2: ExTRI2 (3 up, 0 down); PMID 37667322
- CTTN: ExTRI2 (2 up, 0 down); PMID 31743496
- CPLX3: ExTRI2; PMID 32783205
- AMELX: ExTRI2; PMID 23486183
- HMOX1 (heme oxygenase 1): ExTRI2; PMID 30316844
- CLOCK: ExTRI2, GEREDB (34 up, 16 down); PMID 16980631, 32045364, 29300726, 11439184, 25309798, 17646651, 10652231, 30012868 and 69 more
- MEX3A: ExTRI2 (2 up, 0 down); PMID 37845346
- SMAD3 (SMAD family member 3): ExTRI2; PMID 22382019
- ACAN: ExTRI2; PMID 26657859
- HGH1: ExTRI2; PMID 27151213
- SIRT3: ExTRI2; PMID 37750480
- CDKN2A: ExTRI2; PMID 26961881
- EPO (erythropoietin): ExTRI2 (2 up, 0 down); PMID 34332958
- AVP: ExTRI2, DoRothEA_A (2 up, 0 down); PMID 37725438, 34960038, 19217292, 6552782, 16650525, 25741730, 35992114
- TNFRSF11B (TNF receptor superfamily member 11b): ExTRI2 (2 up, 0 down); PMID 30117209, 26453621
- CHRNA4: ExTRI2; PMID 35765646
- CCL2 (C-C motif chemokine ligand 2): ExTRI2, GEREDB (3 up, 0 down); PMID 17409491, 38043198
- HSD17B3 (hydroxysteroid 17-beta dehydrogenase 3): ExTRI2 (2 up, 0 down); PMID 33598947
- EFNB2: ExTRI2; PMID 37551686
- PIK3R1: ExTRI2; PMID 25238855, 27376484, 28736261
- AANAT: ExTRI2 (3 up, 0 down); PMID 12711374, 11326546, 21896852, 15994025
- PER3: ExTRI2, TRRUST, SIGNOR, GEREDB, DoRothEA_A (8 up, 1 down); PMID 22750052, 20576619, 27373683, 31586011, 36893964, 19020302, 10938103, 20852621
- TWIST1: ExTRI2; PMID 34065633
- CCNG1: ExTRI2; PMID 33055157
- GNRH1: ExTRI2; PMID 30906911
- SLC9A3: ExTRI2 (2 up, 0 down); PMID 15780093
- BAX (BCL2 associated X, apoptosis regulator): ExTRI2 (2 up, 1 down); PMID 37562810, 31864078, 36180647, 32305634
- ESR2: ExTRI2; PMID 28708501
- TCAP: ExTRI2 (2 up, 0 down); PMID 30789342, 25121604
- NEUROD1 (neuronal differentiation 1): ExTRI2; PMID 19121353
- DEFB1: ExTRI2, GEREDB (2 up, 0 down); PMID 18433872
- HES6: ExTRI2; PMID 22913986
- MFN2: ExTRI2; PMID 32964049
- PTGS2: ExTRI2 (8 up, 0 down); PMID 33554778, 23596172, 24994935, 25648833
- BHLHE40: TRRUST, GEREDB, Pavlidis2021, DoRothEA_A (4 up, 0 down); PMID 19032342, 16267380, 14672706
- OLFML3: ExTRI2; PMID 31919052
- CBS: ExTRI2 (3 up, 0 down); PMID 36252941
- OXCT2: ExTRI2; PMID 25588874
- GJA1: ExTRI2; PMID 36726988, 22697126
- BGLAP (bone gamma-carboxyglutamate protein): ExTRI2 (3 up, 0 down); PMID 32016461, 27506892, 35183881
- CAT: ExTRI2; PMID 19861541
- SCGN: ExTRI2; PMID 31918914
- RICTOR: ExTRI2; PMID 25063808
- COL7A1: ExTRI2; PMID 34638972
- MBOAT4: ExTRI2; PMID 26576661
- HSPA1B: ExTRI2; PMID 35786641
- CYP11A1: ExTRI2 (3 up, 0 down); PMID 23596172, 32305634, 28708501
- ANK1 (ankyrin 1): ExTRI2; PMID 22960268
- STAR: ExTRI2 (14 up, 0 down); PMID 37871489, 33598947, 32305634, 23596172, 18258755, 25225411, 25421094, 20200203 and 2 more
- FGF1: ExTRI2 (2 up, 0 down); PMID 37793502
- IGF1: ExTRI2; PMID 33539533
- LIPE: ExTRI2; PMID 36805544
- LDLR: ExTRI2, NTNU Curated (3 up, 0 down); PMID 22913986, 26547624
- CYP3A4: ExTRI2 (2 up, 1 down); PMID 31633069, 31150629, 36036424
- CRY1: ExTRI2, TRRUST, SIGNOR, NTNU Curated, DoRothEA_A (15 up, 3 down); PMID 22750052, 17660446, 18728219, 19605937, 20817722, 36893964, 30683868, 24378737 and 11 more
- GATA4: ExTRI2 (2 up, 0 down); PMID 27721414, 33598947
- NR1D1 (nuclear receptor subfamily 1 group D member 1): ExTRI2, DoRothEA_A (14 up, 3 down); PMID 31244920, 33598947, 27135601, 23596172, 37414850, 35414779, 33554778, 34936504 and 15 more
- CDH2: ExTRI2; PMID 34065633
- COL2A1: ExTRI2; PMID 26657859
- PPARGC1A: ExTRI2; PMID 35179955, 10554443
- SLC25A25: ExTRI2; PMID 28588221
- RPS6KB1 (ribosomal protein S6 kinase B1): ExTRI2; PMID 31836786
- BACE1: ExTRI2; PMID 27796320
- MET: ExTRI2; PMID 34431407
- PGP: ExTRI2; PMID 31472126
- VIM: ExTRI2; PMID 34065633
- EGFR: ExTRI2; PMID 34431407
- SPP1: ExTRI2; PMID 35183881
- UGT1A1: ExTRI2 (2 up, 0 down); PMID 31410205
- RBP4: ExTRI2; PMID 26564180
- PPARG: ExTRI2; PMID 38081925
- VIP: ExTRI2 (2 up, 0 down); PMID 6552782, 36726988, 35992114
- SOD1 (superoxide dismutase 1): ExTRI2 (2 up, 0 down); PMID 34044064, 32115146
- NLGN1: ExTRI2 (3 up, 0 down); PMID 29671709
- CTNNB1: ExTRI2 (6 up, 0 down); PMID 35183881, 36942818, 33778826, 22961668, 22611086, 28936198, 36806631
- DNMT1: ExTRI2; PMID 29163762
- PDGFRB: ExTRI2 (2 up, 0 down); PMID 28912161
- ECM1: ExTRI2; PMID 32305634
- NPPB: ExTRI2; PMID 38014083
- IL10: ExTRI2; PMID 34447794
- BCL2: ExTRI2 (2 up, 0 down); PMID 37356134, 35236106, 31864078, 32305634
- FMO5: ExTRI2 (3 up, 0 down); PMID 31515204
- CREB3L3: ExTRI2; PMID 34626126, 27507854
- PTEN: ExTRI2; PMID 31836786
- LEPR: ExTRI2; PMID 31683864
- SIRT1: ExTRI2, GEREDB (7 up, 3 down); PMID 19897060, 24442997, 27035655, 35174626, 31311301, 24025728, 20050373, 27253997 and 2 more
- BECN1: ExTRI2; PMID 36180647
- AKT1: ExTRI2 (4 up, 2 down); PMID 32305634, 32388500, 32231148, 28736261, 27923220, 25063808, 19273720
- GCLC: ExTRI2; PMID 23547261
- EPHA4: ExTRI2; PMID 37551686
- KLK4: ExTRI2; PMID 23486183
- EGR1: ExTRI2, Pavlidis2021 (2 up, 0 down); PMID 26471974
- ROCK2: ExTRI2; PMID 25485682
- SIK1: ExTRI2 (2 up, 0 down); PMID 38014083
- CDK5: ExTRI2 (2 up, 1 down); PMID 30621723, 35062998
- BMP1: ExTRI2; PMID 25588874
- SERPINE1: ExTRI2, GEREDB, NTNU Curated (12 up, 2 down); PMID 12738229, 19168071, 20969520, 37330661, 20658528, 19387897, 30610898, 22265801
- DGAT2: ExTRI2 (2 up, 0 down); PMID 34493722, 30096135
- MAP1LC3A: ExTRI2; PMID 36180647
- IL1A (interleukin 1 alpha): ExTRI2; PMID 25329803
- HSPB1: ExTRI2 (2 up, 0 down); PMID 34239687
- SOD3: ExTRI2; PMID 34415905
- PSEN2: ExTRI2; PMID 16887746
- PFKFB3 (6-phosphofructo-2-kinase/fructose-2,6-biphosphatase 3): ExTRI2; PMID 27049729
- MFN1: ExTRI2; PMID 32964049
- FSHR: ExTRI2 (2 up, 0 down); PMID 28708501, 31683864
- GDF5: ExTRI2; PMID 26811051
- GCK (glucokinase): ExTRI2 (2 up, 0 down); PMID 37093431
- GDF11: ExTRI2; PMID 26811051
- CRY2: ExTRI2, TRRUST, SIGNOR, DoRothEA_A (10 up, 3 down); PMID 22750052, 17660446, 35414779, 36893964, 26323038, 10938103, 12483227, 19020302 and 3 more
- EP300: ExTRI2, GEREDB (2 up, 0 down); PMID 19922678, 19861541, 31982773
- PPARA: ExTRI2, SIGNOR, GEREDB (8 up, 1 down); PMID 16556735, 15828232, 36805544, 15500444, 21849270, 24693278, 30428350, 38081925 and 4 more
- SOX9: ExTRI2 (2 up, 1 down); PMID 34638972, 30403881, 26657859
- MYOD1: ExTRI2; PMID 20956306, 22210883, 36579773
- BACE2 (beta-secretase 2): ExTRI2; PMID 27796320
- TIMP3: ExTRI2; PMID 30985884
- ENO1: ExTRI2; PMID 27049729
- GLI2: ExTRI2 (3 up, 0 down); PMID 33813752
- POMC: ExTRI2; PMID 32114021, 6552841, 30500912
- CRH: ExTRI2; PMID 29446232, 35250437, 34599158
- IGFBP4: ExTRI2; PMID 21153209
- ARHGDIA: ExTRI2; PMID 35236106
- LGR5: ExTRI2 (2 up, 0 down); PMID 37845346

Repressed targets (106):
- ACACA (acetyl-CoA carboxylase alpha): ExTRI2; PMID 30036051
- ADIPOQ (adiponectin, C1Q and collagen domain containing): ExTRI2 (1 up, 1 down); PMID 25448847, 35338256, 23750248
- ALOX15 (arachidonate 15-lipoxygenase): ExTRI2; PMID 37271497
- ASS1 (argininosuccinate synthase 1): ExTRI2; PMID 28985504
- ATF5 (activating transcription factor 5): ExTRI2, GEREDB (0 up, 2 down); PMID 17823250
- BAG3 (BAG cochaperone 3): ExTRI2 (0 up, 3 down); PMID 37536287, 37315555
- BMI1 (BMI1 proto-oncogene, polycomb ring finger): ExTRI2; PMID 37845346
- BMP2 (bone morphogenetic protein 2): ExTRI2 (3 up, 3 down); PMID 27506892, 32016461, 32212389, 25588874
- BMP4 (bone morphogenetic protein 4): ExTRI2; PMID 25588874
- BMP6 (bone morphogenetic protein 6): ExTRI2; PMID 25588874
- C4B (complement C4B (Chido/Rodgers blood group)): ExTRI2; PMID 33258449
- CACNA1C (calcium voltage-gated channel subunit alpha1 C): ExTRI2 (0 up, 2 down); PMID 27376484
- CASP1 (caspase 1): ExTRI2 (0 up, 2 down); PMID 37243314
- CCNA2 (cyclin A2): ExTRI2; PMID 20576619
- CCNB1 (cyclin B1): ExTRI2 (2 up, 4 down); PMID 30558467, 32231148, 20576619
- CCND1 (cyclin D1): ExTRI2 (0 up, 2 down); PMID 26370682, 20576619
- CD274 (CD274 molecule): ExTRI2; PMID 29996098
- CD44 (CD44 molecule (IN blood group)): ExTRI2; PMID 38180613
- CDH1 (cadherin 1): ExTRI2; PMID 34065633
- CDK1 (cyclin dependent kinase 1): ExTRI2; PMID 37052172, 20576619
- CDKN1A (cyclin dependent kinase inhibitor 1A): ExTRI2, GEREDB (4 up, 6 down); PMID 19351403, 18086663, 28721450, 36595671, 19277210, 36748191, 19629164, 35903031 and 3 more
- CHKA (choline kinase alpha): ExTRI2; PMID 26125130
- CIART (circadian associated repressor of transcription): ExTRI2 (0 up, 2 down); PMID 24736997, 32252431, 34584158
- CKB (creatine kinase B): ExTRI2; PMID 33793874
- CSNK1D (casein kinase 1 delta): ExTRI2; PMID 28886335
- CXCL5 (C-X-C motif chemokine ligand 5): ExTRI2; PMID 25064128
- CXCL6 (C-X-C motif chemokine ligand 6): ExTRI2 (1 up, 2 down); PMID 25064128, 36624683
- CYBB (cytochrome b-245 beta chain): ExTRI2; PMID 35868425
- CYP2D6 (cytochrome P450 family 2 subfamily D member 6 (gene/pseudogene)): ExTRI2; PMID 36036424
- DCT (dopachrome tautomerase): ExTRI2; PMID 25310406
- DNMT3B (DNA methyltransferase 3 beta): ExTRI2; PMID 22847467
- EBF3 (EBF transcription factor 3): ExTRI2 (0 up, 2 down); PMID 37271497
- EGLN2 (egl-9 family hypoxia inducible factor 2): ExTRI2; PMID 31355331, 35966094
- ELOVL3 (ELOVL fatty acid elongase 3): ExTRI2; PMID 30862677
- EPCAM (epithelial cell adhesion molecule): ExTRI2; PMID 34065633
- F12 (coagulation factor XII): ExTRI2; PMID 33042871
- F2 (coagulation factor II, thrombin): ExTRI2; PMID 24740693, 30610898
- FABP7 (fatty acid binding protein 7): ExTRI2 (1 up, 2 down); PMID 32093736, 37470358
- FAS (Fas cell surface death receptor): ExTRI2; PMID 30036051
- FBXO32 (F-box protein 32): ExTRI2 (1 up, 1 down); PMID 5038093, 30096135
- FIS1 (fission, mitochondrial 1): ExTRI2; PMID 32964049
- FOXO1 (forkhead box O1): ExTRI2; PMID 37495193
- GDF10 (growth differentiation factor 10): ExTRI2; PMID 26811051
- GDF15 (growth differentiation factor 15): ExTRI2; PMID 26811051
- GFAP (glial fibrillary acidic protein): ExTRI2 (1 up, 3 down); PMID 31743496, 38180613
- GPAM (glycerol-3-phosphate acyltransferase, mitochondrial): ExTRI2; PMID 36439870
- GSK3B (glycogen synthase kinase 3 beta): ExTRI2 (0 up, 3 down); PMID 27717746, 32554484
- HDC (histidine decarboxylase): ExTRI2; PMID 25454592
- HIF1A (hypoxia inducible factor 1 subunit alpha): ExTRI2 (3 up, 2 down); PMID 31107137, 27773696, 27049729, 31355331, 30127006
- HK1 (hexokinase 1): ExTRI2; PMID 33114015
- HSD3B2 (hydroxy-delta-5-steroid dehydrogenase, 3 beta- and steroid delta-isomerase 2): ExTRI2 (1 up, 1 down); PMID 33598947, 33112769
- IL4 (interleukin 4): ExTRI2; PMID 34774994
- IRF7 (interferon regulatory factor 7): ExTRI2; PMID 32132203
- ITPR1 (inositol 1,4,5-trisphosphate receptor type 1): ExTRI2; PMID 37356134
- KRT20 (keratin 20): ExTRI2; PMID 34065633
- LEP (leptin): ExTRI2; PMID 26166747, 23750248, 37874505
- LHCGR (luteinizing hormone/choriogonadotropin receptor): ExTRI2 (2 up, 2 down); PMID 23596172, 33112769, 28708501, 36620217
- MAPK1 (mitogen-activated protein kinase 1): ExTRI2; PMID 33041790
- METTL3 (methyltransferase 3, N6-adenosine-methyltransferase complex catalytic subunit): ExTRI2; PMID 30428350
- MLXIPL (MLX interacting protein like): ExTRI2; PMID 29534306
- MMP13 (matrix metallopeptidase 13): ExTRI2 (0 up, 5 down); PMID 34726702, 30403881, 27019373, 31107137
- MMP2 (matrix metallopeptidase 2): ExTRI2; PMID 20829506, 23563360
- MMP3 (matrix metallopeptidase 3): ExTRI2 (1 up, 4 down); PMID 29276151, 38043198
- MMP9 (matrix metallopeptidase 9): ExTRI2 (5 up, 2 down); PMID 31346317, 34726702, 31265956, 26753996, 20829506
- MRC1 (mannose receptor C-type 1): ExTRI2; PMID 28721450
- MSLN (mesothelin): ExTRI2; PMID 32257354
- MTOR (mechanistic target of rapamycin kinase): ExTRI2 (3 up, 4 down); PMID 32388500, 35682995, 31836786, 36942818
- MTTP (microsomal triglyceride transfer protein): ExTRI2; PMID 34626126
- MUC1 (mucin 1, cell surface associated): ExTRI2; PMID 36906987
- NANOG (Nanog homeobox): ExTRI2; PMID 32284355
- NAT1 (N-acetyltransferase 1): ExTRI2 (1 up, 1 down); PMID 29219947
- NFIL3 (nuclear factor, interleukin 3 regulated): ExTRI2; PMID 31244920, 31472126
- NGFR (nerve growth factor receptor): ExTRI2; PMID 29374533, 23785138, 38020910
- NKX2-1 (NK2 homeobox 1): GEREDB; PMID 12122016
- NOX4 (NADPH oxidase 4): ExTRI2; PMID 24205282
- NR3C1 (nuclear receptor subfamily 3 group C member 1): ExTRI2; PMID 34973011, 20106676
- OGG1 (8-oxoguanine DNA glycosylase): ExTRI2; PMID 26337123
- PCDH19 (protocadherin 19): ExTRI2; PMID 34261484
- PKM (pyruvate kinase M1/2): ExTRI2 (1 up, 1 down); PMID 27773696, 29996098
- PLAT (plasminogen activator, tissue type): ExTRI2; PMID 30610898
- PMEL (premelanosome protein): ExTRI2; PMID 25310406
- PNPLA2 (patatin like domain 2, triacylglycerol lipase): ExTRI2 (1 up, 1 down); PMID 36805544, 35904419
- RAC1 (Rac family small GTPase 1): ExTRI2; PMID 35236106, 34371781
- RCAN1 (regulator of calcineurin 1): ExTRI2; PMID 21452915
- RELN (reelin): ExTRI2 (0 up, 2 down); PMID 32092990
- RETN (resistin): ExTRI2; PMID 23750248, 30659651
- S100A4 (S100 calcium binding protein A4): ExTRI2; PMID 28721450
- SLC2A4 (solute carrier family 2 member 4): ExTRI2; PMID 32119846
- SMAD1 (SMAD family member 1): ExTRI2; PMID 32212389
- SNCA (synuclein alpha): ExTRI2 (1 up, 1 down); PMID 37315555
- SRD5A1 (steroid 5 alpha-reductase 1): ExTRI2; PMID 35728080
- SRD5A2 (steroid 5 alpha-reductase 2): ExTRI2; PMID 35728080
- STAT6 (signal transducer and activator of transcription 6): ExTRI2; PMID 34726702
- TET3 (tet methylcytosine dioxygenase 3): ExTRI2; PMID 37620297
- TGFB1 (transforming growth factor beta 1): ExTRI2 (0 up, 2 down); PMID 26458764, 38035406
- TH (tyrosine hydroxylase): ExTRI2 (1 up, 1 down); PMID 29449373, 35779420, 38032732
- TIMP4 (TIMP metallopeptidase inhibitor 4): ExTRI2 (0 up, 2 down); PMID 29437576
- TNF (tumor necrosis factor): ExTRI2 (1 up, 2 down); PMID 30502053, 28721450, 31346317, 34774994
- TNFSF11 (TNF superfamily member 11): ExTRI2; PMID 27925286
- TRIM63 (tripartite motif containing 63): ExTRI2 (1 up, 1 down); PMID 30096135, 5038093
- TTF1 (transcription termination factor 1): ExTRI2, NTNU Curated (0 up, 3 down); PMID 12122016, 22356123
- TTL (tubulin tyrosine ligase): ExTRI2; PMID 22080784
- TYR (tyrosinase): ExTRI2 (0 up, 3 down); PMID 25310406
- TYRP1 (tyrosinase related protein 1): ExTRI2; PMID 25310406
- VWF (von Willebrand factor): ExTRI2, SIGNOR, GEREDB (0 up, 5 down); PMID 20658528
- YAP1 (Yes1 associated transcriptional regulator): ExTRI2 (3 up, 1 down); PMID 35598770, 35279674

Targets with no sign in the literature, given a positive sign by the database's default rules (97):
- ABCC2 (ATP binding cassette subfamily C member 2): ExTRI2; PMID 31244920
- ABCG5 (ATP binding cassette subfamily G member 5): ExTRI2; PMID 27721414
- ABCG8 (ATP binding cassette subfamily G member 8): ExTRI2; PMID 27721414
- ACHE (acetylcholinesterase (Yt blood group)): ExTRI2; PMID 35765646
- ACOX1 (acyl-CoA oxidase 1): ExTRI2, GEREDB; PMID 18317514, 16020918
- ALAS1 (5'-aminolevulinate synthase 1): ExTRI2; PMID 15269772
- APOA4 (apolipoprotein A4): ExTRI2; PMID 34626126
- ATG14 (autophagy related 14): ExTRI2; PMID 22992773
- ATM (ATM serine/threonine kinase): ExTRI2; PMID 31919902
- BDH1 (3-hydroxybutyrate dehydrogenase 1): ExTRI2; PMID 25238855
- BMAL2 (basic helix-loop-helix ARNT like 2): ExTRI2; PMID 20153195
- BRCA1 (BRCA1 DNA repair associated): ExTRI2; PMID 31919902
- CASP3 (caspase 3): ExTRI2; PMID 31864078
- CCL5 (C-C motif chemokine ligand 5): ExTRI2; PMID 32329129
- CCNA1 (cyclin A1): ExTRI2; PMID 37052172
- CD79A (CD79a molecule): ExTRI2; PMID 37823531
- CDC25A (cell division cycle 25A): ExTRI2; PMID 28333141
- CHMP5 (charged multivesicular body protein 5): ExTRI2; PMID 32115146
- CLDN5 (claudin 5): ExTRI2; PMID 31391341
- CPLX4 (complexin 4): ExTRI2; PMID 32783205
- CTSK (cathepsin K): ExTRI2; PMID 24389417
- CXCL3 (C-X-C motif chemokine ligand 3): ExTRI2; PMID 30709741
- CXCL8 (C-X-C motif chemokine ligand 8): ExTRI2; PMID 31346317
- CYCS (cytochrome c, somatic): ExTRI2; PMID 31864078
- CYP17A1 (cytochrome P450 family 17 subfamily A member 1): ExTRI2; PMID 35728080
- CYP1A2 (cytochrome P450 family 1 subfamily A member 2): ExTRI2; PMID 32118505
- DES (desmin): ExTRI2; PMID 36062789
- DGKQ (diacylglycerol kinase theta): ExTRI2; PMID 30229432
- DIO2 (iodothyronine deiodinase 2): ExTRI2; PMID 29045837, 29577261
- DISC1 (DISC1 scaffold protein): ExTRI2; PMID 33542182
- DVL2 (dishevelled segment polarity protein 2): ExTRI2; PMID 22611086
- FABP3 (fatty acid binding protein 3): ExTRI2; PMID 32093736
- FFAR3 (free fatty acid receptor 3): ExTRI2; PMID 30269420
- GABRG2 (gamma-aminobutyric acid type A receptor subunit gamma2): ExTRI2; PMID 32732906
- GH1 (growth hormone 1): ExTRI2; PMID 33539533
- GLUL (glutamate-ammonia ligase): ExTRI2; PMID 29446232
- GPX4 (glutathione peroxidase 4): ExTRI2; PMID 32115146
- GYS2 (glycogen synthase 2): ExTRI2; PMID 38183795
- HCN4 (hyperpolarization activated cyclic nucleotide gated potassium channel 4): ExTRI2; PMID 33278629
- HCRT (hypocretin neuropeptide precursor): ExTRI2; PMID 29446232
- HES7 (hes family bHLH transcription factor 7): ExTRI2; PMID 34930826
- HKDC1 (hexokinase domain containing 1): ExTRI2; PMID 30005951
- HLF (HLF transcription factor, PAR bZIP family member): ExTRI2; PMID 31472126
- HMGCS1 (3-hydroxy-3-methylglutaryl-CoA synthase 1): ExTRI2; PMID 16020918
- HMGCS2 (3-hydroxy-3-methylglutaryl-CoA synthase 2): ExTRI2; PMID 18317514
- HOMER1 (homer scaffold protein 1): ExTRI2; PMID 32222559
- HSF1 (heat shock transcription factor 1): ExTRI2; PMID 30480104
- ICAM1 (intercellular adhesion molecule 1): ExTRI2; PMID 36717561, 9347973
- IL33 (interleukin 33): ExTRI2; PMID 33652118
- JAM2 (junctional adhesion molecule 2): ExTRI2; PMID 37126901
- JUNB (JunB proto-oncogene, AP-1 transcription factor subunit): ExTRI2; PMID 37791375
- KLF15 (KLF transcription factor 15): ExTRI2; PMID 29186676
- LAPTM4A (lysosomal protein transmembrane 4 alpha): ExTRI2; PMID 27721414
- LGMN (legumain): ExTRI2; PMID 35413115
- LPL (lipoprotein lipase): ExTRI2; PMID 37752617
- MAOA (monoamine oxidase A): ExTRI2; PMID 18439826, 30465968, 19704445
- MAPT (microtubule associated protein tau): ExTRI2; PMID 35786641
- MIR219A1 (microRNA 219a-1): ExTRI2; PMID 17553428
- MITF (melanocyte inducing transcription factor): ExTRI2; PMID 34160901
- NFKBIA (NFKB inhibitor alpha): ExTRI2; PMID 32595600
- NLRP3 (NLR family pyrin domain containing 3): ExTRI2; PMID 33446652
- NOCT (nocturnin): ExTRI2, GEREDB, Pavlidis2021; PMID 18587630
- OCLN (occludin): ExTRI2; PMID 37126901
- PCSK9 (proprotein convertase subtilisin/kexin type 9): ExTRI2; PMID 26547624
- PPARGC1B (PPARG coactivator 1 beta): ExTRI2; PMID 20956306
- PPAT (phosphoribosyl pyrophosphate amidotransferase): ExTRI2; PMID 37414850
- PPIG (peptidylprolyl isomerase G): ExTRI2; PMID 32118505
- PRAP1 (proline rich acidic protein 1): ExTRI2; PMID 31346317
- PTCH1 (patched 1): ExTRI2; PMID 31747713
- RAB27A (RAB27A, member RAS oncogene family): ExTRI2; PMID 34727291
- RBP2 (retinol binding protein 2): ExTRI2, GEREDB; PMID 18317514, 16020918
- ROMO1 (reactive oxygen species modulator 1): ExTRI2; PMID 32019183
- SEL1L (SEL1L adaptor subunit of SYVN1 ubiquitin ligase): ExTRI2; PMID 33592335
- SLC25A51 (solute carrier family 25 member 51): ExTRI2; PMID 35932995
- SLC2A1 (solute carrier family 2 member 1): ExTRI2; PMID 37951850
- SLC2A2 (solute carrier family 2 member 2): ExTRI2; PMID 26653333
- SLC7A11 (solute carrier family 7 member 11): ExTRI2; PMID 32115146
- SLTM (SAFB like transcription modulator): ExTRI2; PMID 33772015
- SNAI1 (snail family transcriptional repressor 1): ExTRI2; PMID 22382019
- SYNGAP1 (synaptic Ras GTPase activating protein 1): ExTRI2; PMID 33174316
- SYVN1 (synoviolin 1): ExTRI2; PMID 33592335
- TAC1 (tachykinin precursor 1): ExTRI2; PMID 22634872
- TCF3 (transcription factor 3): ExTRI2; PMID 22611086
- TERT (telomerase reverse transcriptase): ExTRI2; PMID 25109806, 27821487
- TIAM1 (TIAM Rac1 associated GEF 1): ExTRI2; PMID 34371781
- TJP1 (tight junction protein 1): ExTRI2; PMID 37126901
- TJP2 (tight junction protein 2): ExTRI2; PMID 37126901
- TLR4 (toll like receptor 4): ExTRI2; PMID 32595600
- TLR9 (toll like receptor 9): ExTRI2; PMID 24560196
- TTK (TTK protein kinase): ExTRI2; PMID 36910712
- TTN (titin): ExTRI2; PMID 36047761
- TTR (transthyretin): ExTRI2; PMID 37349305
- TXN (thioredoxin): ExTRI2; PMID 32115146
- UHRF1 (ubiquitin like with PHD and ring finger domains 1): ExTRI2; PMID 37123229
- UMPS (uridine monophosphate synthetase): ExTRI2; PMID 35903686
- UPP2 (uridine phosphorylase 2): ExTRI2; PMID 38183795
- WNT10A (Wnt family member 10A): ExTRI2; PMID 22611086
